Participants:
- 4-O-methyl-alpha-D-glucuronosyl-(1->2)-beta-D-xylosyl-(1->4)-beta-D-xylose [α-D-GlcpA4Me-(1→2)-β-D-Xylp-(1→4)-β-D-Xylp(1−)]: CHEBI:234014; formula C17H27O15, charge -1; SMILES CO[C@H]1[C@H](O)[C@@H](O)[C@@H](O[C@H]2[C@H](O[C@@H]3CO[C@@H](O)[C@H](O)[C@H]3O)OC[C@@H](O)[C@@H]2O)O[C@@H]1C(=O)[O-]
- H2O [water]: CHEBI:15377; formula H2O, charge 0; SMILES O
- beta-D-xylobiose [β-D-Xylp-(1→4)-β-D-Xylp]: CHEBI:234012; formula C10H18O9, charge 0; SMILES O[C@@H]1[C@@H](O)[C@H](O[C@@H]2CO[C@@H](O)[C@H](O)[C@H]2O)OC[C@H]1O
- 4-O-methyl-beta-D-glucuronate [4-O-methyl-β-D-glucuronate]: CHEBI:234000; formula C7H11O7, charge -1; SMILES CO[C@H]1[C@H](O)[C@@H](O)[C@H](O)O[C@@H]1C(=O)[O-]
Reaction SMILES (left to right): CO[C@H]1[C@H](O)[C@@H](O)[C@@H](O[C@H]2[C@H](O[C@@H]3CO[C@@H](O)[C@H](O)[C@H]3O)OC[C@@H](O)[C@@H]2O)O[C@@H]1C(=O)[O-].[H]O[H]>>O[C@@H]1[C@@H](O)[C@H](O[C@@H]2CO[C@@H](O)[C@H](O)[C@H]2O)OC[C@H]1O.CO[C@H]1[C@H](O)[C@@H](O)[C@H](O)O[C@@H]1C(=O)[O-]
Status: approved, chemically balanced.

Enzymes curated in Swiss-Prot (2 proteins, 2 organisms):
- Cellvibrio japonicus (strain Ueda107) (Pseudomonas fluorescens subsp. cellulosa): agu67A, Alpha-glucuronidase (B3PC73; physiological direction left-to-right; experimental; PMID:11937059, PMID:12169619)
- Thermotoga maritima (strain ATCC 43589 / DSM 3109 / JCM 10099 / NBRC 100826 / MSB8): aguA, Alpha-glucuronidase (P96105; physiological direction left-to-right; experimental; PMID:9044261)

Literature: PMID:11937059, PMID:9044261

These participants make up RHEA:84899: 4-O-methyl-alpha-D-glucuronosyl-(1->2)-beta-D-xylosyl-(1->4)-beta-D-xylose + H2O = beta-D-xylobiose + 4-O-methyl-beta-D-glucuronate
Gene Ontology function: GO:0046559 alpha-glucuronidase activity
Specific form of: an alpha-D-glucuronoside + H2O = D-glucuronate + an alcohol (RHEA:20005)
